FERMT1: pathway-derived functional interactions
Reactome functional interaction network. Organism: Homo sapiens.

- FERMT1 is acted on by [expression control] CTCF, EP300, MEF2C, NFKB1, RAD21, SPI1, STAT3.